A drug

## Efficacy
  Digestant, Stomachic

## Interactions
  DDI search

This drug is Stomachic and digestive.
KEGG drug D08834
Also called: Ohara (TN)

## Classification
  Therapeutic category of drugs in Japan > 2  Agents affecting individual organs > 23  Digestive organ agents > 233  Stomachics and digestives > 2339  Others

## Comment
  Therapeutic category: 2339
  Product: D08834<JP>

## Cross-references
  PubChem: 96025517
